A mathematical model of fatigue in skeletal muscle force contraction (CellML model)

Publication: PMID 18080210

This cellML model is known to run in OpenCell, JSIM and COR to recreate the published results. The units have been checked in COR and they are consistent in as much as they are known to be equivalent. This particular version of the CellML model represents fast twitch muscle.
Abstract: The ability for muscle to repeatedly generate force is limited by fatigue. The cellular mechanisms behind muscle fatigue are complex and potentially include breakdown at many points along the excitation
The original paper reference is cited below:
A mathematical model of fatigue in skeletal muscle force contraction, Paul R. Shorten, Paul OJournal of Muscle Research and Cell Motility, 28, 293-313. PubMed ID: 18080210

Component wal_environment
  values: C_m = 1 microF per cm2, gam = 4.8, R_a = 150 ohm cm2, tsi = 1e-06 centi metre, tsi2 = 0.0025 centi metre, tsi3 = 0.0005 centi metre, FF = 96485 C per mol, tau_K = 350 millisecond, tau_Na = 350 millisecond, f_T = 0.0032, tau_K2 = 21875 millisecond, tau_K3 = 21875 millisecond, tau_Na2 = 21875 millisecond, I_K_rest = 1.02 microA per cm2, I_Na_rest = -1.29 microA per cm2, alpha_h_bar = 0.0081 per millisecond, alpha_m_bar = 0.288 per millisecond per millivolt, alpha_n_bar = 0.0131 per millisecond per millivolt, beta_h_bar = 4.38 per millisecond, beta_m_bar = 1.38 per millisecond, beta_n_bar = 0.067 per millisecond, V_m = -46 millivolt, V_n = -40 millivolt, V_h = -45 millivolt, V_a = 70 millivolt, V_S_inf = -78 millivolt, V_h_K_inf = -40 millivolt, A_a = 150 millivolt, A_S_inf = 5.8 millivolt, A_h_K_inf = 7.5 millivolt, K_alpha_h = 14.7 millivolt, K_beta_h = 9 millivolt, K_alpha_m = 10 millivolt, K_alpha_n = 7 millivolt, K_beta_m = 18 millivolt, K_beta_n = 40 millivolt, RR = 8314.41 milliJ per degreeK per mol, TT = 293 degreeK, g_Cl_bar = 19.65 milliS per cm2, g_K_bar = 64.8 milliS per cm2, g_Na_bar = 804 milliS per cm2, G_K = 11.1 milliS per cm2, del = 0.4, K_K = 950 milliM2, K_S = 1 milliM2, K_m_K = 1 milliM, K_m_Na = 13 milliM, S_i = 10 milliM, J_NaK_bar = 0.00175 micro mol per cm2 per second, V_tau = 90 millivolt, vS = -79.0013 millivolt, vT = -79.0015 millivolt, K_t = 10.5738 milliM, K_i = 150.638 milliM, K_e = 6.87358 milliM, K_b = 6.87573 milliM, Na_i = 9.75419 milliM, Na_t = 142.891 milliM, Na_e = 147.571 milliM, eta_Cl = 0.1, eta_IR = 1, eta_DR = 0.45, eta_Na = 0.1, eta_NaK = 0.1, stim_start = 0 millisecond, stim_end = 1e+08 millisecond, stim_period = 10000 millisecond, stim_duration = 0.5 millisecond, stim_amplitude = 150 microA per cm2
  I_T = 1000 / 1 * (vS - vT) / R_a
  d(vS)/dtime = (-(I_ionic_s + I_T)) / C_m
  d(vT)/dtime = (-(I_ionic_t - I_T / gam)) / C_m
  I_ionic_s = I_Cl + I_IR + I_DR + I_Na + I_NaK + I_Ca + I_bCa + I_NaCa + I_pCa + -I_HH
  I_ionic_t = I_Cl_t + I_IR_t + I_DR_t + I_Na_t + I_NaK_t + I_Ca_t + I_bCa_t + I_NaCa_t + I_pCa_t
  d(K_i)/dtime = 1 * ((-f_T) * (I_IR_t + I_DR_t + I_K_rest + (-2) * I_NaK_t) / (1000 / 1 * FF * tsi) - (I_IR + I_DR + I_K_rest + (-2) * I_NaK) / (1000 / 1 * FF * tsi2))
  d(K_t)/dtime = 1 * ((I_IR_t + I_DR_t + I_K_rest + (-2) * I_NaK_t) / (1000 / 1 * FF * tsi) - (K_t - K_e) / tau_K)
  d(K_e)/dtime = 1 * ((I_IR + I_DR + I_K_rest + (-2) * I_NaK) / (1000 / 1 * FF * tsi3) + (K_t - K_e) / tau_K2 + (K_b - K_e) / tau_K3)
  d(Na_i)/dtime = (-f_T) * (I_Na_t + I_Na_rest + 3 * I_NaK_t) / (1000 / 1 * FF * tsi) - (I_Na + I_Na_rest + 3 * I_NaK) / (1000 / 1 * FF * tsi2)
  d(Na_t)/dtime = (I_Na_t + I_Na_rest + 3 * I_NaK_t) / (1000 / 1 * FF * tsi) - (Na_t - Na_e) / tau_Na
  d(Na_e)/dtime = (I_Na + I_Na_rest + 3 * I_NaK) / (1000 / 1 * FF * tsi3) + (Na_t - Na_e) / tau_Na2
  E_K = RR * TT / FF * ln(K_e / K_i)
  E_K_t = RR * TT / FF * ln(K_t / K_i)
  Cl_i = 156.5 / (5 + exp((-FF) * E_K / (RR * TT)))
  Cl_o = 156.5 - 5 * Cl_i
  Cl_i_t = 156.5 / (5 + exp((-FF) * E_K_t / (RR * TT)))
  Cl_o_t = 156.5 - 5 * Cl_i_t
  J_K = vS * (K_i - K_e * exp((-1) * FF * vS / (RR * TT))) / (1 - exp((-1) * FF * vS / (RR * TT)))
  J_K_t = vT * (K_i - K_t * exp((-1) * FF * vT / (RR * TT))) / (1 - exp((-1) * FF * vT / (RR * TT)))
  I_HH = {stim_amplitude if time >= stim_start and time <= stim_end and time - stim_start - floor((time - stim_start) / stim_period) * stim_period <= stim_duration; otherwise 0}
Component sarco_Cl_channel
  a = 1 / (1 + exp((vS - V_a) / A_a))
  J_Cl = vS * (Cl_i - Cl_o * exp(FF * vS / (RR * TT))) / (1 - exp(FF * vS / (RR * TT)))
  g_Cl = g_Cl_bar * a^4
  I_Cl = g_Cl * J_Cl / 45
Component sarco_IR_channel
  K_R = K_e * exp((-del) * E_K * FF / (RR * TT))
  g_IR_bar = G_K * K_R^2 / (K_K + K_R^2)
  y = 1 - (1 + K_S * (1 + K_R^2 / K_K) / (S_i^2 * exp(2 * (1 - del) * vS * FF / (RR * TT))))^(-1)
  g_IR = g_IR_bar * y
  Piecewise_Val = {1 if J_K > 0; otherwise 0}
  I_IR = g_IR * Piecewise_Val * J_K / 50
Component sarco_DR_channel
  values: n = 0.0108643, h_K = 0.993342
  alpha_n = alpha_n_bar * (vS - V_n) / (1 - exp((-(vS - V_n)) / K_alpha_n))
  beta_n = beta_n_bar * exp((-(vS - V_n)) / K_beta_n)
  h_K_inf = 1 / (1 + exp((vS - V_h_K_inf) / A_h_K_inf))
  tau_h_K = 1000 * exp((-(vS + 40)) / 25.75)
  d(n)/dtime = alpha_n * (1 - n) - beta_n * n
  d(h_K)/dtime = (h_K_inf - h_K) / tau_h_K
  g_DR = g_K_bar * n^4 * h_K
  I_DR = g_DR * J_K / 50
Component sarco_Na_channel
  values: m = 0.0404532, h = 0.45528, S = 0.540832
  alpha_h = alpha_h_bar * exp((-(vS - V_h)) / K_alpha_h)
  beta_h = beta_h_bar / (1 + exp((-(vS - V_h)) / K_beta_h))
  alpha_m = alpha_m_bar * (vS - V_m) / (1 - exp((-(vS - V_m)) / K_alpha_m))
  beta_m = beta_m_bar * exp((-(vS - V_m)) / K_beta_m)
  S_inf = 1 / (1 + exp((vS - V_S_inf) / A_S_inf))
  tau_S = 8571 / (0.2 + 5.65 * ((vS + V_tau) / 100)^2)
  J_Na = vS * (Na_i - Na_e * exp((-1) * FF * vS / (RR * TT))) / (1 - exp((-1) * FF * vS / (RR * TT)))
  d(m)/dtime = alpha_m * (1 - m) - beta_m * m
  d(h)/dtime = alpha_h * (1 - h) - beta_h * h
  d(S)/dtime = (S_inf - S) / tau_S
  g_Na = g_Na_bar * m^3 * h * S
  I_Na = g_Na * J_Na / 75
Component sarco_NaK_channel
  sig = 1 / 7 * (exp(Na_e / 67.3) - 1)
  f1 = (1 + 0.12 * exp((-0.1) * vS * FF / (RR * TT)) + 0.04 * sig * exp((-vS) * FF / (RR * TT)))^(-1)
  I_NaK_bar = FF * J_NaK_bar / ((1 + K_m_K / K_e)^2 * (1 + K_m_Na / Na_i)^3)
  I_NaK = I_NaK_bar * f1
Component sarco_Ca_channel
  values: g_Ca0 = 0.05 milliS per cm2, E_Ca = 50 millivolt, d = 0.00804772, S = 70 millivolt
  d_infinity = 1 / (1 + exp((-24.6 - vS) / 11.3))
  tau_d = 80 * 1 / cosh((-0.031) * (vS + 37.1))
  alpha_d = d_infinity / tau_d
  beta_d = (1 - d_infinity) / tau_d
  d(d)/dtime = alpha_d * (1 - d) - beta_d * d
  f_inf = 1 / (1 + exp((vS + S) / 7))
  g_Ca = 1.25 * g_Ca0 * vS * 1 / (exp(0.117 * vS) - 1)
  I_Ca = g_Ca * d^2 * f_inf * (vS - E_Ca)
Component sarco_Ca_background
  values: g_bca = 0 milliS per cm2
  I_bCa = g_bca * (vS - E_Ca)
Component sarco_Na_Ca_exchanger
  values: k_NaCa = 1e-05 microA per cm2, n_NaCa = 3, d_NaCa = 0, gamma = 0.2, Ca_o = 2 milliM
  I_NaCa = k_NaCa * (exp(gamma * (n_NaCa - 2) * vS * FF / (RR * TT)) * Na_i^n_NaCa * Ca_o - exp((gamma - 1) * (n_NaCa - 2) * vS * FF / (RR * TT)) * Na_e^n_NaCa * Ca_2 / 1000) / ((1 + d_NaCa * (Ca_2 / 1000 * Na_e^n_NaCa + Ca_o * Na_i^n_NaCa)) * (1 + Ca_2 / (1000 * 0.0069)))
Component sarco_Ca_pump
  values: i_CaP_max = 0.009509 microA per cm2, k_CaP = 0.0002 milliM
  I_pCa = i_CaP_max * Ca_2 / 1000 / (Ca_2 / 1000 + k_CaP)
Component t_Cl_channel
  a_t = 1 / (1 + exp((vT - V_a) / A_a))
  J_Cl_t = vT * (Cl_i_t - Cl_o_t * exp(FF * vT / (RR * TT))) / (1 - exp(FF * vT / (RR * TT)))
  g_Cl_t = g_Cl_bar * a_t^4
  I_Cl_t = 0 * eta_Cl * g_Cl_t * J_Cl_t / 45
Component t_IR_channel
  K_R_t = K_t * exp((-del) * E_K_t * FF / (RR * TT))
  g_IR_bar_t = G_K * K_R_t^2 / (K_K + K_R_t^2)
  y_t = 1 - (1 + K_S * (1 + K_R_t^2 / K_K) / (S_i^2 * exp(2 * (1 - del) * vT * FF / (RR * TT))))^(-1)
  g_IR_t = g_IR_bar_t * y_t
  I_IR_t = 0 * eta_IR * g_IR_t * J_K_t / 50
Component t_DR_channel
  values: n_t = 0.0108643, h_K_t = 0.994515
  alpha_n_t = alpha_n_bar * (vT - V_n) / (1 - exp((-(vT - V_n)) / K_alpha_n))
  beta_n_t = beta_n_bar * exp((-(vT - V_n)) / K_beta_n)
  h_K_inf_t = 1 / (1 + exp((vT - V_h_K_inf) / A_h_K_inf))
  tau_h_K_t = 1 * exp((-(vT + 40)) / 25.75)
  d(n_t)/dtime = alpha_n_t * (1 - n_t) - beta_n_t * n_t
  d(h_K_t)/dtime = (h_K_inf_t - h_K_t) / tau_h_K_t
  g_DR_t = g_K_bar * n_t^4 * h_K_t
  I_DR_t = 0 * eta_DR * g_DR_t * J_K_t / 50
Component t_Na_channel
  values: m_t = 0.0404532, h_t = 0.45528, S_t = 0.541109
  alpha_h_t = alpha_h_bar * exp((-(vT - V_h)) / K_alpha_h)
  beta_h_t = beta_h_bar / (1 + exp((-(vT - V_h)) / K_beta_h))
  alpha_m_t = alpha_m_bar * (vT - V_m) / (1 - exp((-(vT - V_m)) / K_alpha_m))
  beta_m_t = beta_m_bar * exp((-(vT - V_m)) / K_beta_m)
  S_inf_t = 1 / (1 + exp((vT - V_S_inf) / A_S_inf))
  tau_S_t = 8571 / (0.2 + 5.65 * ((vT + V_tau) / 100)^2)
  J_Na_t = vT * (Na_i - Na_t * exp((-1) * FF * vT / (RR * TT))) / (1 - exp((-1) * FF * vT / (RR * TT)))
  d(m_t)/dtime = alpha_m_t * (1 - m_t) - beta_m_t * m_t
  d(h_t)/dtime = alpha_h_t * (1 - h_t) - beta_h_t * h_t
  d(S_t)/dtime = (S_inf_t - S_t) / tau_S_t
  g_Na_t = g_Na_bar * m_t^3 * h_t * S_t
  I_Na_t = 0 * eta_Na * g_Na_t * J_Na_t / 75
Component t_NaK_channel
  sig_t = 1 / 7 * (exp(Na_t / 67.3) - 1)
  f1_t = (1 + 0.12 * exp((-0.1) * vT * FF / (RR * TT)) + 0.04 * sig_t * exp((-vT) * FF / (RR * TT)))^(-1)
  I_NaK_bar_t = FF * J_NaK_bar / ((1 + K_m_K / K_t)^2 * (1 + K_m_Na / Na_i)^3)
  I_NaK_t = 0 * eta_NaK * I_NaK_bar_t * f1_t
Component t_Ca_channel
  values: g_Ca0_t = 0.05 milliS per cm2, E_Ca = 50 millivolt, d_t = 0.00804772
  d_t_infinity = 1 / (1 + exp((-24.6 - vT) / 11.3))
  tau_d_t = 80 * 1 / cosh((-0.031) * (vT + 37.1))
  alpha_d_t = d_t_infinity / tau_d_t
  beta_d_t = (1 - d_t_infinity) / tau_d_t
  d(d_t)/dtime = alpha_d_t * (1 - d_t) - beta_d_t * d_t
  g_Ca_t = g_Ca0_t * vT * 1 / (exp(0.117 * vT) - 1)
  I_Ca_t = 0 * g_Ca_t * d_t^2 * (vT - E_Ca)
Component t_Ca_background
  values: g_bca_t = 0.00025 milliS per cm2
  I_bCa_t = 0 * g_bca_t * (vT - E_Ca)
Component t_Na_Ca_exchanger
  values: k_NaCa = 1e-05 microA per cm2, n_NaCa = 3, d_NaCa = 0, gamma = 0.2, Ca_o = 2 milliM
  I_NaCa_t = 0 * k_NaCa * (exp(gamma * (n_NaCa - 2) * vT * FF / (RR * TT)) * Na_i^n_NaCa * Ca_o - exp((gamma - 1) * (n_NaCa - 2) * vT * FF / (RR * TT)) * Na_e^n_NaCa * Ca_1 / 1000) / ((1 + d_NaCa * (Ca_1 / 1000 * Na_e^n_NaCa + Ca_o * Na_i^n_NaCa)) * (1 + Ca_1 / (1000 * 0.0069)))
Component t_Ca_pump
  values: i_CaP_max = 0.009509 microA per cm2, k_CaP = 0.0002 milliM
  I_pCa_t = 0 * i_CaP_max * Ca_1 / 1000 / (Ca_1 / 1000 + k_CaP)
Component sternrios
  values: O_0 = 1.72471e-06, O_1 = 6.5037e-06, O_2 = 9.19676e-06, O_3 = 5.77999e-06, O_4 = 1.36223e-06, k_L = 0.002 per millisecond, k_Lm = 1000 per millisecond, f = 0.2, alpha1 = 0.2 per millisecond, K = 4.5 millivolt, Vbar = -20 millivolt, C_0 = 0.862357, C_1 = 0.130074, C_2 = 0.00735741, C_3 = 0.00018496, C_4 = 1.74365e-06
  k_C = 0.5 * alpha1 * exp((vT - Vbar) / (8 * K))
  k_Cm = 0.5 * alpha1 * exp((Vbar - vT) / (8 * K))
  d(C_0)/dtime = (-k_L) * C_0 + k_Lm * O_0 + (-4) * k_C * C_0 + k_Cm * C_1
  d(O_0)/dtime = k_L * C_0 + (-k_Lm) * O_0 + (-4) * k_C * O_0 / f + f * k_Cm * O_1
  d(C_1)/dtime = 4 * k_C * C_0 + (-k_Cm) * C_1 + (-k_L) * C_1 / f + f * k_Lm * O_1 + (-3) * k_C * C_1 + 2 * k_Cm * C_2
  d(O_1)/dtime = k_L * C_1 / f + (-k_Lm) * f * O_1 + 4 * k_C * O_0 / f + (-f) * k_Cm * O_1 + (-3) * k_C * O_1 / f + 2 * f * k_Cm * O_2
  d(C_2)/dtime = 3 * k_C * C_1 + (-2) * k_Cm * C_2 + (-k_L) * C_2 / f^2 + f^2 * k_Lm * O_2 + (-2) * k_C * C_2 + 3 * k_Cm * C_3
  d(O_2)/dtime = 3 * k_C * O_1 / f + (-2) * f * k_Cm * O_2 + k_L * C_2 / f^2 + (-k_Lm) * f^2 * O_2 + (-2) * k_C * O_2 / f + 3 * f * k_Cm * O_3
  d(C_3)/dtime = 2 * k_C * C_2 + (-3) * k_Cm * C_3 + (-k_L) * C_3 / f^3 + k_Lm * f^3 * O_3 + (-k_C) * C_3 + 4 * k_Cm * C_4
  d(O_3)/dtime = k_L * C_3 / f^3 + (-k_Lm) * f^3 * O_3 + 2 * k_C * O_2 / f + (-3) * k_Cm * f * O_3 + (-k_C) * O_3 / f + 4 * f * k_Cm * O_4
  d(C_4)/dtime = k_C * C_3 + (-4) * k_Cm * C_4 + (-k_L) * C_4 / f^4 + k_Lm * f^4 * O_4
  d(O_4)/dtime = k_C * O_3 / f + (-4) * f * k_Cm * O_4 + k_L * C_4 / f^4 + (-k_Lm) * f^4 * O_4
Component razumova
  values: nu_SR = 15 micromolar per millisecond micrometre3, K_SR = 1 micromolar, L_e = 2e-05 micrometre3 per millisecond, tau_R = 0.75 micrometre3 per millisecond, tau_SR_R = 0.75 micrometre3 per millisecond, L_x = 1.1 micrometre, R_R = 0.5 micrometre, SR_fract = 0.05, k_T_on = 0.04425 per micromolar per millisecond, k_T_off = 0.115 per millisecond, T_tot = 140 micromolar, k_P_on = 0.0417 per micromolar per millisecond, k_P_off = 0.0005 per millisecond, P_tot = 1500 micromolar, k_Mg_on = 3.3e-05 per micromolar per millisecond, k_Mg_off = 0.003 per millisecond, k_Cs_on = 4e-06 per micromolar per millisecond, k_Cs_off = 0.005 per millisecond, Cs_tot = 31000 micromolar, k_CATP_on = 0.15 per micromolar per millisecond, k_CATP_off = 30 per millisecond, k_MATP_on = 0.0015 per micromolar per millisecond, k_MATP_off = 0.15 per millisecond, tau_ATP = 0.375 micrometre3 per millisecond, tau_Mg = 1.5 micrometre3 per millisecond, k_0_on = 0 per millisecond, k_0_off = 0.15 per millisecond, k_Ca_on = 0.15 per millisecond, k_Ca_off = 0.05 per millisecond, f_o = 1.5 per millisecond, f_p = 15 per millisecond, h_o = 0.24 per millisecond, h_p = 0.18 per millisecond, g_o = 0.12 per millisecond, b_p = 2.867e-05 per millisecond, k_p = 3.62e-06 micrometre3 per millisecond, A_p = 1 per milliM3 per millisecond, B_p = 0.0001 per milliM2 per millisecond, PP = 6 milliM2, Ca_1 = 0.707889 micromolar, Ca_SR1 = 959.05 micromolar, Ca_2 = 0.0626513 micromolar, Ca_SR2 = 960.203 micromolar, Ca_T_2 = 3.2771 micromolar, Ca_P1 = 1266.46 micromolar, Ca_P2 = 486.481 micromolar, Mg_P1 = 212.089 micromolar, Mg_P2 = 920.426 micromolar, Ca_Cs1 = 13458.5 micromolar, Ca_Cs2 = 13467.6 micromolar, Ca_ATP1 = 1.28308 micromolar, Ca_ATP2 = 0.26653 micromolar, Mg_ATP1 = 7198.79 micromolar, Mg_ATP2 = 7198.82 micromolar, ATP1 = 799.925 micromolar, ATP2 = 800.913 micromolar, Mg1 = 898.845 micromolar, Mg2 = 898.838 micromolar, Ca_CaT2 = 0.0414446 micromolar, D_0 = 0.012366 micromolar, D_1 = 0.0164277 micromolar, D_2 = 0.0379529 micromolar, A_1 = 0.00377116 micromolar, A_2 = 0.00301693 micromolar, P = 0.013614 milliM, P_SR = 0.0137421 milliM, P_C_SR = 4.74748e-320 milliM, i2 = 300 micrometre3 per millisecond
  V_o = 0.95 * L_x * pi * R_R^2
  V_1 = 0.01 * V_o
  V_2 = 0.99 * V_o
  V_SR = SR_fract * L_x * pi * R_R^2
  V_SR1 = 0.01 * V_SR
  V_SR2 = 0.99 * V_SR
  T_0 = T_tot + -Ca_T_2 + -Ca_CaT2 + -D_0 + -D_1 + -D_2 + -A_1 + -A_2
  d(Ca_1)/dtime = i2 * (O_0 + O_1 + O_2 + O_3 + O_4) * (Ca_SR1 - Ca_1) / V_1 - nu_SR * Ca_1 / (Ca_1 + K_SR) / V_1 + L_e * (Ca_SR1 - Ca_1) / V_1 + (-tau_R) * (Ca_1 - Ca_2) / V_1 + -(k_P_on * Ca_1 * (P_tot + -Ca_P1 + -Mg_P1) + (-k_P_off) * Ca_P1) + -(k_CATP_on * Ca_1 * ATP1 + (-k_CATP_off) * Ca_ATP1) + (I_Ca_t + I_bCa_t + I_pCa_t + (-2) * I_NaCa_t) / (FF * tsi)
  d(Ca_SR1)/dtime = (-i2) * (O_0 + O_1 + O_2 + O_3 + O_4) * (Ca_SR1 - Ca_1) / V_SR1 + nu_SR * Ca_1 / (Ca_1 + K_SR) / V_SR1 + (-L_e) * (Ca_SR1 - Ca_1) / V_SR1 + (-tau_SR_R) * (Ca_SR1 - Ca_SR2) / V_SR1 + -(k_Cs_on * Ca_SR1 * (Cs_tot - Ca_Cs1) + (-k_Cs_off) * Ca_Cs1)
  d(Ca_2)/dtime = (-nu_SR) * Ca_2 / (Ca_2 + K_SR) / V_2 + L_e * (Ca_SR2 + -Ca_2) / V_2 + tau_R * (Ca_1 - Ca_2) / V_2 + -(k_T_on * Ca_2 * T_0 + (-k_T_off) * Ca_T_2 + k_T_on * Ca_2 * Ca_T_2 + (-k_T_off) * Ca_CaT2 + k_T_on * Ca_2 * D_0 + (-k_T_off) * D_1 + k_T_on * Ca_2 * D_1 + (-k_T_off) * D_2) + -(k_P_on * Ca_2 * (P_tot + -Ca_P2 + -Mg_P2) + (-k_P_off) * Ca_P2) + -(k_CATP_on * Ca_2 * ATP2 + (-k_CATP_off) * Ca_ATP2) + (-f_T) * (I_Ca_t + I_bCa_t + I_pCa_t + (-2) * I_NaCa_t) / (FF * tsi) - (I_Ca + I_bCa + I_pCa + (-2) * I_NaCa) / (FF * tsi2)
  Piecewise_Val_1 = {1 if P_SR * 0.001 / 1 * Ca_SR2 - PP > 0; otherwise 0}
  Piecewise_Val_2 = {1 if PP - P_SR * 0.001 / 1 * Ca_SR2 > 0; otherwise 0}
  d(Ca_SR2)/dtime = nu_SR * Ca_2 / (Ca_2 + K_SR) / V_SR2 + (-L_e) * (Ca_SR2 + -Ca_2) / V_SR2 + tau_SR_R * (Ca_SR1 + -Ca_SR2) / V_SR2 + -(k_Cs_on * Ca_SR2 * (Cs_tot + -Ca_Cs2) + (-k_Cs_off) * Ca_Cs2) - 1000 / 1 * (A_p * (P_SR * 0.001 / 1 * Ca_SR2 - PP) * Piecewise_Val_1 * 0.001 / 1 * P_SR * Ca_SR2 - B_p * P_C_SR * (PP - P_SR * 0.001 / 1 * Ca_SR2) * Piecewise_Val_2)
  d(Ca_T_2)/dtime = k_T_on * Ca_2 * T_0 + (-k_T_off) * Ca_T_2 + (-k_T_on) * Ca_2 * Ca_T_2 + k_T_off * Ca_CaT2 + (-k_0_on) * Ca_T_2 + k_0_off * D_1
  d(Ca_P1)/dtime = k_P_on * Ca_1 * (P_tot + -Ca_P1 + -Mg_P1) + (-k_P_off) * Ca_P1
  d(Ca_P2)/dtime = k_P_on * Ca_2 * (P_tot + -Ca_P2 + -Mg_P2) + (-k_P_off) * Ca_P2
  d(Mg_P1)/dtime = k_Mg_on * (P_tot + -Ca_P1 + -Mg_P1) * Mg1 + (-k_Mg_off) * Mg_P1
  d(Mg_P2)/dtime = k_Mg_on * (P_tot + -Ca_P2 + -Mg_P2) * Mg2 + (-k_Mg_off) * Mg_P2
  d(Ca_Cs1)/dtime = k_Cs_on * Ca_SR1 * (Cs_tot + -Ca_Cs1) + (-k_Cs_off) * Ca_Cs1
  d(Ca_Cs2)/dtime = k_Cs_on * Ca_SR2 * (Cs_tot + -Ca_Cs2) + (-k_Cs_off) * Ca_Cs2
  d(Ca_ATP1)/dtime = k_CATP_on * Ca_1 * ATP1 + (-k_CATP_off) * Ca_ATP1 + (-tau_ATP) * (Ca_ATP1 + -Ca_ATP2) / V_1
  d(Ca_ATP2)/dtime = k_CATP_on * Ca_2 * ATP2 + (-k_CATP_off) * Ca_ATP2 + tau_ATP * (Ca_ATP1 + -Ca_ATP2) / V_2
  d(Mg_ATP1)/dtime = k_MATP_on * Mg1 * ATP1 + (-k_MATP_off) * Mg_ATP1 + (-tau_ATP) * (Mg_ATP1 + -Mg_ATP2) / V_1
  d(Mg_ATP2)/dtime = k_MATP_on * Mg2 * ATP2 + (-k_MATP_off) * Mg_ATP2 + tau_ATP * (Mg_ATP1 + -Mg_ATP2) / V_2
  d(ATP1)/dtime = -(k_CATP_on * Ca_1 * ATP1 + (-k_CATP_off) * Ca_ATP1) + -(k_MATP_on * Mg1 * ATP1 + (-k_MATP_off) * Mg_ATP1) + (-tau_ATP) * (ATP1 + -ATP2) / V_1
  d(ATP2)/dtime = -(k_CATP_on * Ca_2 * ATP2 + (-k_CATP_off) * Ca_ATP2) + -(k_MATP_on * Mg2 * ATP2 + (-k_MATP_off) * Mg_ATP2) + tau_ATP * (ATP1 + -ATP2) / V_2
  d(Mg1)/dtime = -(k_Mg_on * (P_tot + -Ca_P1 + -Mg_P1) * Mg1 + (-k_Mg_off) * Mg_P1) + -(k_MATP_on * Mg1 * ATP1 + (-k_MATP_off) * Mg_ATP1) + (-tau_Mg) * (Mg1 + -Mg2) / V_1
  d(Mg2)/dtime = -(k_Mg_on * (P_tot + -Ca_P2 + -Mg_P2) * Mg2 + (-k_Mg_off) * Mg_P2) + -(k_MATP_on * Mg2 * ATP2 + (-k_MATP_off) * Mg_ATP2) + tau_Mg * (Mg1 + -Mg2) / V_2
  d(Ca_CaT2)/dtime = k_T_on * Ca_2 * Ca_T_2 + (-k_T_off) * Ca_CaT2 + (-k_Ca_on) * Ca_CaT2 + k_Ca_off * D_2
  d(D_0)/dtime = (-k_T_on) * Ca_2 * D_0 + k_T_off * D_1 + k_0_on * T_0 + (-k_0_off) * D_0
  d(D_1)/dtime = k_T_on * Ca_2 * D_0 + (-k_T_off) * D_1 + k_0_on * Ca_T_2 + (-k_0_off) * D_1 + (-k_T_on) * Ca_2 * D_1 + k_T_off * D_2
  d(D_2)/dtime = k_T_on * Ca_2 * D_1 + (-k_T_off) * D_2 + k_Ca_on * Ca_CaT2 + (-k_Ca_off) * D_2 + (-f_o) * D_2 + f_p * A_1 + g_o * A_2
  d(A_1)/dtime = f_o * D_2 + (-f_p) * A_1 + h_p * A_2 + (-h_o) * A_1
  d(A_2)/dtime = (-h_p) * A_2 + h_o * A_1 + (-g_o) * A_2
  d(P)/dtime = 0.001 / 1 * (h_o * A_1 - h_p * A_2) + (-1) * b_p * P + (-1) * k_p * (P - P_SR) / V_2
  d(P_SR)/dtime = k_p * (P - P_SR) / V_SR2 - 1 * (A_p * (P_SR * 0.001 / 1 * Ca_SR2 - PP) * Piecewise_Val_1 * 0.001 / 1 * P_SR * Ca_SR2 - B_p * P_C_SR * (PP - P_SR * 0.001 / 1 * Ca_SR2) * Piecewise_Val_2)
  d(P_C_SR)/dtime = 1 * (A_p * (P_SR * 0.001 / 1 * Ca_SR2 - PP) * Piecewise_Val_1 * 0.001 / 1 * P_SR * Ca_SR2 - B_p * P_C_SR * (PP - P_SR * 0.001 / 1 * Ca_SR2) * Piecewise_Val_2)